alpha-D-ribose 1-phosphate(2-)
Type: small molecule
Organism: Homo sapiens
Identifier: CHEBI:57720

Targets:
1. alpha-D-ribose 1-phosphate(2-) (small molecule) up-regulates the quantity of D-ribofuranose 5-phosphate(2-) (small molecule) as its precursor. PMID 17804405